3,5-bis((4-nitrophenyl)methylidene)-1-prop-2-enoylpiperidin-4-one
Homo sapiens, Comparative Toxicogenomics Database, MeSH C569633

Interactions in context:
- [Vemurafenib co-treated with 3,5-bis((4-nitrophenyl)methylidene)-1-prop-2-enoylpiperidin-4-one] affects the localization of MAP1LC3A protein (PMID 35648318)
- [Vemurafenib co-treated with 3,5-bis((4-nitrophenyl)methylidene)-1-prop-2-enoylpiperidin-4-one] results in decreased expression of MKI67 protein (PMID 35648318)
- [Vemurafenib co-treated with 3,5-bis((4-nitrophenyl)methylidene)-1-prop-2-enoylpiperidin-4-one] results in increased cleavage of PARP1 protein (PMID 35648318)

Effects on cell and tissue processes:
- [Vemurafenib co-treated with 3,5-bis((4-nitrophenyl)methylidene)-1-prop-2-enoylpiperidin-4-one] results in increased negative regulation of cell cycle, in Cell Line, Tumor, Skin (PMID 35648318)
- [Vemurafenib co-treated with 3,5-bis((4-nitrophenyl)methylidene)-1-prop-2-enoylpiperidin-4-one] results in increased positive regulation of apoptotic process, in Cell Line, Tumor, Skin (PMID 35648318)
- [Vemurafenib co-treated with 3,5-bis((4-nitrophenyl)methylidene)-1-prop-2-enoylpiperidin-4-one] results in decreased positive regulation of cell migration, in Cell Line, Tumor, Skin (PMID 35648318)
- [Vemurafenib co-treated with 3,5-bis((4-nitrophenyl)methylidene)-1-prop-2-enoylpiperidin-4-one] results in decreased positive regulation of wound healing, in Cell Line, Tumor, Skin (PMID 35648318)
